Organism: Homo sapiens
Source: ICELLNET, functional category of intercellular communication
Parent category: ligand

Members (16):
- CD1D, CEACAM5, HLA-A, HLA-B, HLA-C, HLA-E, HLA-F, HLA-G, LAIR1, MICA, MICB, RAET1E, TAFA2, ULBP1, ULBP2, ULBP3

Category: hla recognition